# MSL2 (MSL complex subunit 2)

Organism: Homo sapiens
Source: CollecTRI2
Regulator class: candidate transcription cofactor
Content: signed links from curated resources and from text mining of abstracts (ExTRI2); counts in brackets are statements of an increase or a decrease

Targets with no sign in the literature, given a positive sign by the database's default rules (1):
- TP53 (tumor protein p53): ExTRI2; PMID 19033443
